MNXR187584: reaction in the MetaNetX namespace

Reaction: 2 H(+) + 2 Reduced-ferredoxins + O2 + pseudomonic acid B-[mAcpE] = 2 Oxidized-ferredoxins + mupirocin P-[acp] + 2 H2O
Mass and charge balanced.
Compounds:
- H(+) (MNXM1; mnx:PROTON), H, charge 1, SMILES [H+]
- Reduced-ferredoxins (MNXM681091; seedM:cpd28082), Fe2S2*8, charge 5, SMILES [*][*][Fe+2]1([*][*])S[Fe+3]([*][*])([*][*])S1
- O2 (MNXM735438; chebi:15379), O2, charge 0, SMILES O=O
- pseudomonic acid B-[mAcpE] (MNXM744020; metacycM:Pseudomonic-Acid-B-ACP), C40H67N3O17PS*2, charge -1, SMILES [*]N[C@@H](COP(=O)([O-])OCC(C)(C)[C@@H](O)C(=O)NCCC(=O)NCCSC(=O)CCCCCCCCOC(=O)/C=C(\C)C[C@@H]1OC[C@](O)(CC2OC2[C@@H](C)[C@H](C)O)[C@@H](O)[C@H]1O)C([*])=O
- Oxidized-ferredoxins (MNXM588581; seedM:cpd27757), Fe2S2*8, charge 6, SMILES [*][*][Fe+3]1([*][*])S[Fe+3]([*][*])([*][*])S1
- mupirocin P-[acp] (MNXM743943; metacycM:MupU-Product), C40H65N3O17PS*2, charge -1, SMILES [*]N[C@@H](COP(=O)([O-])OCC(C)(C)[C@@H](O)C(=O)NCCC(=O)NCCSC(=O)CCCCCCCCOC(=O)/C=C(\C)C[C@@H]1OC[C@](O)(CC2OC2[C@@H](C)[C@H](C)O)[C@@H](O)C1=O)C([*])=O
- H2O (WATER; mnx:WATER), H2O, charge 0, SMILES [H]O[H]

The same reaction in each source database:
- ModelSEED rxn47691: O2 + 2 H+ + 2 Reduced-ferredoxins + Pseudomonic-Acid-B-ACP = 2 H2O + 2 Oxidized-ferredoxins + MupU-Product
